# Ceacam1-4L-Syk-Tlr4 complex
Organism: Mus musculus
Source: CORUM 5.0

Subunits:
1. Ceacam1
2. Syk
3. Tlr4